Protein sumoylation in Dictyostelium discoideum (Social amoeba)

Class: Protein modification

Member: SUMO-activating enzyme subunit 1, gene sae1, UniProt Q54WI4
  Location: Nucleus
  Function: The dimeric enzyme acts as an E1 ligase for sumo. It mediates ATP-dependent activation of sumo and formation of a thioester with a conserved cysteine residue on sae2 (By similarity).
Member: SUMO-activating enzyme subunit 2, gene uba2, UniProt Q54L40, EC 2.3.2.-
  Location: Nucleus
  Function: The dimeric enzyme acts as an E1 ligase for sumo. It mediates ATP-dependent activation of sumo and formation of a thioester with a conserved cysteine residue on sae2 (By similarity).
Member: Sumo-conjugating enzyme ubc9, gene ubc9, UniProt Q9NGP4, EC 2.3.2.-
  Location: Nucleus
  Function: Accepts the ubiquitin-like protein sumo from the E1 complex and catalyzes its covalent attachment to other proteins with the help of an E3 ligase.
